Resveratrol (part 11 of 12)
Rattus norvegicus, Comparative Toxicogenomics Database, MeSH D000077185

- Resveratrol affects positive regulation of apoptotic process, in Liver, Hepatocytes (PMID 23353162)
- [Resveratrol co-treated with Propofol] affects positive regulation of apoptotic process, in Liver, Hepatocytes (PMID 23353162)
- Resveratrol inhibits the reaction [Arsenic Trioxide results in increased positive regulation of apoptotic process], in Heart Ventricles, Myocytes, Cardiac, Cells, Cultured (PMID 25144547)
- Resveratrol inhibits the reaction [Dibutyl Phthalate results in increased positive regulation of apoptotic process], in Lung (PMID 33254669)
- Resveratrol inhibits the reaction [Ethanol affects positive regulation of apoptotic process], in Schwann Cells, Cells, Cultured (PMID 23770283)
- Resveratrol inhibits the reaction [Excitatory Amino Acid Agonists results in increased positive regulation of apoptotic process], in Astrocytes, Cell Line (PMID 24675465)
- Resveratrol inhibits the reaction [[[Oxygen deficiency co-treated with Blood Glucose deficiency] co-treated with [Oxygen co-treated with Blood Glucose]] results in increased positive regulation of apoptotic process], in Hepatocytes (PMID 27064547)
- Resveratrol inhibits the reaction [[Oxygen deficiency co-treated with Oxygen] results in increased positive regulation of apoptotic process], in Hepatocytes, Cell Line (PMID 27064547)
- Resveratrol inhibits the reaction [[Tobacco Smoke Pollution co-treated with Lipopolysaccharides] affects positive regulation of apoptotic process], in Myocytes, Cardiac (PMID 24289075)
- Resveratrol promotes the reaction [Oxazolone affects positive regulation of apoptotic process], in Colon (PMID 24055189)
- [Resveratrol results in increased expression of SIRT1 protein] inhibits the reaction [Streptozocin affects positive regulation of apoptotic process], in Penis (PMID 23792339)
- Resveratrol results in increased positive regulation of apoptotic process, in Neural Stem Cells, Cell Line, Tumor (PMID 20972827)
- Resveratrol affects positive regulation of ATPase-coupled calcium transmembrane transporter activity, in Myocytes, Cardiac, Cells, Cultured (PMID 23284668)
- Resveratrol results in increased positive regulation of ATPase-coupled calcium transmembrane transporter activity, in Myocytes, Cardiac, Sarcoplasmic Reticulum (PMID 25425099)
- Resveratrol inhibits the reaction [Excitatory Amino Acid Agonists results in increased positive regulation of autophagic cell death], in Astrocytes, Cell Line (PMID 24675465)
- Resveratrol inhibits the reaction [Excitatory Amino Acid Agonists results in increased positive regulation of autophagosome assembly], in Astrocytes, Cell Line (PMID 24675465)
- Resveratrol promotes the reaction [Arsenic Trioxide results in increased positive regulation of autophagosome assembly], in Heart Ventricles, Myocytes, Cardiac, Cells, Cultured (PMID 25144547)
- Resveratrol results in decreased positive regulation of autophagosome assembly, in Brain (PMID 24675465)
- Resveratrol results in decreased positive regulation of autophagosome assembly, in Myocardium (PMID 26167810)
- Resveratrol results in decreased positive regulation of autophagosome assembly, in CA1 Region, Hippocampal, Neurons (PMID 26936125)
- Resveratrol results in decreased positive regulation of autophagosome assembly, in CA3 Region, Hippocampal, Neurons (PMID 26936125)
- Resveratrol results in increased positive regulation of autophagosome assembly, in Heart Ventricles, Myocytes, Cardiac, Cells, Cultured (PMID 25144547)
- bafilomycin A1 inhibits the reaction [Resveratrol inhibits the reaction [Hydrogen Peroxide results in decreased positive regulation of autophagosome maturation]], in Myoblasts, Cell Line (PMID 24889822)
- Resveratrol inhibits the reaction [Hydrogen Peroxide results in decreased positive regulation of autophagosome maturation], in Myoblasts, Cell Line (PMID 24889822)
- SIRT1 protein promotes the reaction [Resveratrol inhibits the reaction [Hydrogen Peroxide results in decreased positive regulation of autophagosome maturation]], in Myoblasts, Cell Line (PMID 24889822)
- sirtinol inhibits the reaction [Resveratrol inhibits the reaction [Hydrogen Peroxide results in decreased positive regulation of autophagosome maturation]], in Myoblasts, Cell Line (PMID 24889822)
- Resveratrol affects positive regulation of autophagy, in Pituitary Gland, Cell Line, Tumor (PMID 24534837)
- Resveratrol inhibits the reaction [Smoke results in increased positive regulation of blood pressure], in Cardiovascular System (PMID 36183783)
- Resveratrol inhibits the reaction [AGT protein modified form results in increased positive regulation of calcineurin-NFAT signaling cascade], in Myocytes, Cardiac, Cells, Cultured (PMID 25394677)
- Resveratrol affects positive regulation of cAMP-dependent protein kinase activity, in Liver (PMID 23274094)
- Resveratrol affects positive regulation of cAMP-dependent protein kinase activity (PMID 25108154)
- Resveratrol affects positive regulation of canonical Wnt signaling pathway, in Bone and Bones (PMID 23848300)
- Resveratrol results in decreased positive regulation of cardiac muscle hypertrophy, in Myocytes, Cardiac (PMID 25425099)
- Resveratrol affects positive regulation of catalase activity, in Kidney (PMID 24145091)
- Resveratrol affects positive regulation of catalase activity, in Plasma (PMID 22959054)
- Resveratrol inhibits the reaction [[Hydrogen Peroxide co-treated with Enzymes and Coenzymes] promotes the reaction [Flutamide results in increased positive regulation of cell death]], in Hepatocytes, Cells, Cultured (PMID 25371773)
- Resveratrol inhibits the reaction [Rotenone affects positive regulation of cell death], in Neurons, Cells, Cultured (PMID 23593274)
- Resveratrol results in increased positive regulation of cell death, in Neural Stem Cells, Cell Line, Tumor (PMID 16904623)
- NQO2 protein promotes the reaction [Resveratrol inhibits the reaction [AGT protein modified form results in increased positive regulation of cell population proliferation]], in Muscle, Smooth, Vascular, Cells, Cultured (PMID 23554738)
- Resveratrol inhibits the reaction [AGT protein modified form results in increased positive regulation of cell population proliferation], in Muscle, Smooth, Vascular, Cells, Cultured (PMID 23554738)
- Resveratrol inhibits the reaction [Excitatory Amino Acid Agonists results in decreased positive regulation of cell population proliferation], in Astrocytes, Cell Line (PMID 24675465)
- Resveratrol inhibits the reaction [Glucose results in decreased positive regulation of cell population proliferation], in Mesangial Cells, Cells, Cultured (PMID 22561310)
- Resveratrol results in decreased positive regulation of cell population proliferation, in Neural Stem Cells, Cell Line, Tumor (PMID 16904623, 20972827)
- SIRT1 protein promotes the reaction [Resveratrol inhibits the reaction [Glucose results in decreased positive regulation of cell population proliferation]], in Mesangial Cells, Cells, Cultured (PMID 22561310)
- Resveratrol inhibits the reaction [beta-Naphthoflavone results in increased positive regulation of cell size], in Muscle, Striated, Cell Line (PMID 19969063)
- Resveratrol inhibits the reaction [Tetrachlorodibenzodioxin results in increased positive regulation of cell size], in Muscle, Striated, Cell Line (PMID 19969063)
- Resveratrol inhibits the reaction [Freund's Adjuvant results in increased positive regulation of cellular extravasation], in Foot, Joints (PMID 24676467)
- Resveratrol inhibits the reaction [Glucose results in increased positive regulation of cellular senescence], in Mesangial Cells, Cells, Cultured (PMID 22561310)
- SIRT1 protein promotes the reaction [Resveratrol inhibits the reaction [Glucose results in increased positive regulation of cellular senescence]], in Mesangial Cells, Cells, Cultured (PMID 22561310)
- Resveratrol results in decreased positive regulation of collagen biosynthetic process, in Lung (PMID 16488442)
- Resveratrol results in decreased positive regulation of collagen biosynthetic process, in Kidney (PMID 16488442)
- 2-(2-amino-3-methoxyphenyl)-4H-1-benzopyran-4-one inhibits the reaction [Resveratrol affects positive regulation of CREB transcription factor activity], in Brain (PMID 23435869)
- [KN 62 results in decreased activity of CAMK4 protein] inhibits the reaction [Resveratrol affects positive regulation of CREB transcription factor activity], in Brain (PMID 23435869)
- Resveratrol affects positive regulation of CREB transcription factor activity, in Brain (PMID 23435869)
- Calcium deficiency inhibits the reaction [Resveratrol results in increased positive regulation of cytosolic calcium ion concentration], in Loop of Henle (PMID 25314136)
- Resveratrol results in increased positive regulation of cytosolic calcium ion concentration, in Loop of Henle (PMID 25314136)
- Resveratrol inhibits the reaction [Oxazolone affects positive regulation of D-erythro-sphingosine kinase activity], in Colon (PMID 24055189)
- Resveratrol inhibits the reaction [Dibutyl Phthalate results in increased positive regulation of eosinophil extravasation], in Lung (PMID 33254669)
- Resveratrol affects positive regulation of ERK1 and ERK2 cascade, in Pituitary Gland, Cell Line, Tumor (PMID 24534837)
- Resveratrol inhibits the reaction [dinitrophenyl-human serum albumin conjugate results in increased positive regulation of ERK1 and ERK2 cascade], in Basophils, Cell Line, Tumor (PMID 26621445)
- Resveratrol affects positive regulation of fatty acid oxidation, in Liver (PMID 23274094)
- Resveratrol inhibits the reaction [Fluoxetine results in decreased positive regulation of flagellated sperm motility], in Epididymis, Spermatozoa (PMID 26348076)
- Resveratrol results in increased positive regulation of flagellated sperm motility, in Epididymis, Spermatozoa (PMID 26348076)
- Resveratrol inhibits the reaction [[Blood Glucose deficiency co-treated with Oxygen deficiency] results in increased positive regulation of glial cell proliferation], in Ileum, Enteric Nervous System, Neuroglia (PMID 29427784)
- Resveratrol inhibits the reaction [[[Blood Glucose deficiency co-treated with Oxygen deficiency] results in increased positive regulation of glial cell proliferation] which results in increased expression of GFAP protein], in Ileum, Enteric Nervous System, Neuroglia (PMID 29427784)
- Resveratrol inhibits the reaction [poly(methyl vinyl ether-co-maleic anhydride) affects positive regulation of glial cell proliferation], in Ileum, Enteric Nervous System, Neuroglia (PMID 29427784)
- Resveratrol inhibits the reaction [[poly(methyl vinyl ether-co-maleic anhydride) affects positive regulation of glial cell proliferation] which results in increased expression of GFAP protein], in Ileum, Enteric Nervous System, Neuroglia (PMID 29427784)
- Resveratrol inhibits the reaction [Ammonia results in increased positive regulation of glutamate secretion], in Astrocytes, Cell Line, Tumor (PMID 26318273)
- Resveratrol affects positive regulation of glutathione peroxidase activity, in Kidney (PMID 24145091)
- Resveratrol inhibits the reaction [[Cholesterol co-treated with Ergosterol] results in decreased positive regulation of glutathione peroxidase activity], in Serum (PMID 25833014)
- Resveratrol inhibits the reaction [Dihydrotestosterone results in decreased positive regulation of glutathione peroxidase activity], in Ovary (PMID 25667201)
- Resveratrol results in increased positive regulation of glutathione peroxidase activity, in Intestines (PMID 25544172)
- Resveratrol inhibits the reaction [Ethanol results in increased positive regulation of histone H3-K9 acetylation], in Hepatocytes, Cells, Cultured (PMID 20705415)
- Resveratrol inhibits the reaction [Excitatory Amino Acid Agonists results in increased positive regulation of hydrogen peroxide biosynthetic process], in Astrocytes, Cell Line, Cytosol (PMID 24675465)
- Resveratrol inhibits the reaction [Excitatory Amino Acid Agonists results in increased positive regulation of hydrogen peroxide biosynthetic process], in Astrocytes, Cell Line, Mitochondria (PMID 24675465)
- Resveratrol inhibits the reaction [Rotenone affects positive regulation of inflammatory response], in Microglia, Cells, Cultured (PMID 23593274)
- Resveratrol affects positive regulation of insulin-like growth factor receptor signaling pathway, in Bone and Bones (PMID 23848300)
- Resveratrol affects positive regulation of interleukin-10 production, in Brain (PMID 23371441)
- Resveratrol inhibits the reaction [Ammonia affects positive regulation of interleukin-1 beta production], in Astrocytes, Cell Line (PMID 23284918)
- Resveratrol inhibits the reaction [Ammonia affects positive regulation of interleukin-6 production], in Astrocytes, Cell Line (PMID 23284918)
- Resveratrol inhibits the reaction [dinitrophenyl-human serum albumin conjugate results in increased positive regulation of JNK cascade], in Basophils, Cell Line, Tumor (PMID 26621445)
- Resveratrol inhibits the reaction [Ammonia results in decreased positive regulation of L-glutamate import across plasma membrane], in Astrocytes, Cell Line, Tumor (PMID 26318273)
- Resveratrol results in increased positive regulation of L-glutamate import across plasma membrane, in Astrocytes, Cell Line, Tumor (PMID 26318273)
- Resveratrol results in increased positive regulation of L-glutamate import across plasma membrane, in Neural Stem Cells, Cell Line, Tumor (PMID 16904623)
- zinc protoporphyrin inhibits the reaction [Resveratrol inhibits the reaction [Ammonia results in decreased positive regulation of L-glutamate import across plasma membrane]], in Astrocytes, Cell Line, Tumor (PMID 26318273)
- zinc protoporphyrin inhibits the reaction [Resveratrol results in increased positive regulation of L-glutamate import across plasma membrane], in Astrocytes, Cell Line, Tumor (PMID 26318273)
- Resveratrol inhibits the reaction [Dibutyl Phthalate results in increased positive regulation of lipid catabolic process], in Lung (PMID 33254669)
- Resveratrol inhibits the reaction [Doxorubicin affects positive regulation of lipid catabolic process], in Heart Ventricles (PMID 24939721)
- Resveratrol inhibits the reaction [Freund's Adjuvant results in increased positive regulation of lymphocyte proliferation], in Spleen (PMID 24676467)
- Resveratrol affects positive regulation of MAPK cascade, in Brain (PMID 23435869)
- Resveratrol inhibits the reaction [Amino Acids, Peptides, and Proteins affects positive regulation of MAPK cascade], in Brain, Neurons, Cells, Cultured (PMID 24599349)
- Resveratrol inhibits the reaction [[Oxygen deficiency co-treated with Blood Glucose deficiency] results in increased positive regulation of microglial cell activation], in CA1 Region, Hippocampal (PMID 25727173)
- Resveratrol results in decreased positive regulation of microglial cell activation, in Trigeminal Nucleus, Spinal (PMID 27093858)
- Resveratrol inhibits the reaction [Dietary Fats results in decreased positive regulation of mitochondrial electron transport, NADH to ubiquinone], in Islets of Langerhans, Mitochondria (PMID 25228148)
- Resveratrol results in decreased positive regulation of mitochondrial electron transport, NADH to ubiquinone, in Mitochondria, Liver (PMID 27358235)
- Resveratrol inhibits the reaction [Excitatory Amino Acid Agonists results in increased positive regulation of mitochondrial membrane permeability], in Astrocytes, Cell Line, Mitochondria (PMID 24675465)
- Resveratrol inhibits the reaction [Arsenic Trioxide results in decreased positive regulation of mitochondrial membrane potential], in Heart Ventricles, Myocytes, Cardiac, Cells, Cultured (PMID 25144547)
- Resveratrol inhibits the reaction [Excitatory Amino Acid Agonists results in decreased positive regulation of mitochondrial membrane potential], in Astrocytes, Cell Line (PMID 24675465)
- Resveratrol inhibits the reaction [[Hydrogen Peroxide co-treated with Enzymes and Coenzymes] promotes the reaction [Flutamide results in decreased positive regulation of mitochondrial membrane potential]], in Hepatocytes, Cells, Cultured (PMID 25371773)
- Resveratrol inhibits the reaction [Glucose results in decreased positive regulation of mitotic cell cycle], in Mesangial Cells, Cells, Cultured (PMID 22561310)
- Resveratrol results in decreased positive regulation of mitotic cell cycle, in Neural Stem Cells, Cell Line, Tumor (PMID 20972827)
- SIRT1 protein promotes the reaction [Resveratrol inhibits the reaction [Glucose results in decreased positive regulation of mitotic cell cycle]], in Mesangial Cells, Cells, Cultured (PMID 22561310)
- Resveratrol inhibits the reaction [Streptozocin affects positive regulation of monocyte chemotactic protein-1 production], in Thoracic Arteries (PMID 24513509)
- Resveratrol inhibits the reaction [Streptozocin affects positive regulation of monocyte chemotactic protein-1 production], in Carotid Arteries (PMID 24513509)
- Resveratrol inhibits the reaction [1-Naphthylisothiocyanate results in increased positive regulation of monocyte extravasation], in Liver (PMID 25418378)
- Resveratrol inhibits the reaction [Streptozocin results in decreased positive regulation of multicellular organism growth], in Kidney (PMID 22733486)
- Resveratrol results in decreased positive regulation of multicellular organism growth, in Liver (PMID 22627169)
- Resveratrol affects positive regulation of necrotic cell death, in Pituitary Gland, Cell Line, Tumor (PMID 24092990)
- Resveratrol inhibits the reaction [Doxorubicin affects positive regulation of necrotic cell death], in Heart Ventricles (PMID 24939721)
- Resveratrol results in decreased positive regulation of neuron apoptotic process, in Photoreceptor Cells, Vertebrate (PMID 24040416)
- Resveratrol inhibits the reaction [2,2',3,5',6-pentachlorobiphenyl results in increased positive regulation of neuron death], in Cerebral Cortex, Neurons, Cells, Cultured (PMID 26307266)
- Resveratrol inhibits the reaction [Amino Acids, Peptides, and Proteins affects positive regulation of neuron death], in Brain, Neurons, Cells, Cultured (PMID 24599349)
- Resveratrol inhibits the reaction [[Blood Glucose deficiency co-treated with Oxygen deficiency] results in increased positive regulation of neuron death], in Ileum, Enteric Nervous System (PMID 29427784)
- Resveratrol inhibits the reaction [[Oxygen deficiency co-treated with Blood Glucose deficiency] results in increased positive regulation of neuron death], in CA1 Region, Hippocampal (PMID 25727173)
- Resveratrol results in decreased positive regulation of neuron death, in CA1 Region, Hippocampal, Neurons (PMID 26936125)
- Resveratrol results in decreased positive regulation of neuron death, in CA3 Region, Hippocampal, Neurons (PMID 26936125)
- SIRT1 protein promotes the reaction [Resveratrol inhibits the reaction [2,2',3,5',6-pentachlorobiphenyl results in increased positive regulation of neuron death]], in Cerebral Cortex, Neurons, Cells, Cultured (PMID 26307266)
- Resveratrol results in increased positive regulation of neuron differentiation, in Ileum, Enteric Nervous System, Neurons (PMID 29427784)
- [Resveratrol results in increased positive regulation of neuron differentiation] which results in increased expression of NOS1 protein, in Ileum, Enteric Nervous System, Neurons (PMID 29427784)
- Resveratrol inhibits the reaction [1-Naphthylisothiocyanate results in increased positive regulation of neutrophil extravasation], in Liver (PMID 25418378)
- Resveratrol results in decreased positive regulation of NF-kappaB transcription factor activity, in Hepatocytes (PMID 27064547)
- Resveratrol inhibits the reaction [[Oxygen deficiency co-treated with Oxygen] results in increased positive regulation of NIK/NF-kappaB signaling], in Hepatocytes, Cell Line (PMID 27064547)
- Resveratrol inhibits the reaction [[Streptozocin co-treated with Niacinamide] results in increased positive regulation of NIK/NF-kappaB signaling], in Heart (PMID 23677724)
- Calcium deficiency inhibits the reaction [Resveratrol results in increased positive regulation of nitric oxide biosynthetic process], in Loop of Henle (PMID 25314136)
- Resveratrol inhibits the reaction [Fructose results in increased positive regulation of nitric oxide biosynthetic process], in Serum (PMID 22627169)
- Resveratrol inhibits the reaction [Rotenone affects positive regulation of nitric oxide biosynthetic process], in Microglia, Cells, Cultured (PMID 23593274)
- Resveratrol results in increased positive regulation of nitric oxide biosynthetic process, in Loop of Henle (PMID 25314136)
- W 7 inhibits the reaction [Resveratrol results in increased positive regulation of nitric oxide biosynthetic process], in Loop of Henle (PMID 25314136)
- dorsomorphin inhibits the reaction [Resveratrol results in decreased positive regulation of p38MAPK cascade], in Trigeminal Nucleus, Spinal (PMID 27093858)
- Resveratrol inhibits the reaction [[Cholesterol co-treated with Ergosterol] results in increased positive regulation of p38MAPK cascade], in Aorta, Thoracic (PMID 25833014)
- Resveratrol inhibits the reaction [dinitrophenyl-human serum albumin conjugate results in increased positive regulation of p38MAPK cascade], in Basophils, Cell Line, Tumor (PMID 26621445)
- Resveratrol results in decreased positive regulation of p38MAPK cascade, in Trigeminal Nucleus, Spinal (PMID 27093858)
- Resveratrol results in increased positive regulation of peptidyl-threonine phosphorylation, in Muscle Fibers, Skeletal, Cell Line, Transformed (PMID 35577173)
- Resveratrol inhibits the reaction [1-Naphthylisothiocyanate results in decreased positive regulation of phospholipid efflux], in Bile (PMID 25418378)
- Resveratrol results in increased positive regulation of presynapse assembly, in Ileum, Enteric Nervous System, Autonomic Fibers, Postganglionic, Presynaptic Terminals (PMID 29427784)
- [Resveratrol results in increased positive regulation of presynapse assembly] which results in increased expression of VIP protein, in Ileum, Enteric Nervous System, Autonomic Fibers, Postganglionic, Presynaptic Terminals (PMID 29427784)
- [Oxygen deficiency co-treated with Blood Glucose deficiency] promotes the reaction [Resveratrol results in decreased positive regulation of prostaglandin biosynthetic process], in Stomach (PMID 11567657)
- [Oxygen deficiency co-treated with Blood Glucose deficiency] promotes the reaction [[Resveratrol results in decreased positive regulation of prostaglandin biosynthetic process] which results in decreased chemical synthesis of Dinoprostone], in Stomach (PMID 11567657)
- Resveratrol inhibits the reaction [Freund's Adjuvant results in increased positive regulation of prostaglandin biosynthetic process], in Serum (PMID 24676467)
- Resveratrol inhibits the reaction [[Freund's Adjuvant results in increased positive regulation of prostaglandin biosynthetic process] which results in increased abundance of Dinoprostone], in Serum (PMID 24676467)
- Resveratrol results in decreased positive regulation of prostaglandin biosynthetic process, in Stomach (PMID 11567657)
- [Resveratrol results in decreased positive regulation of prostaglandin biosynthetic process] which results in decreased chemical synthesis of Dinoprostone, in Stomach (PMID 11567657)
- Resveratrol inhibits the reaction [Amino Acids, Peptides, and Proteins affects positive regulation of protein kinase B signaling], in Brain, Neurons, Cells, Cultured (PMID 24599349)
- Resveratrol results in increased positive regulation of protein oxidation, in Aorta, Muscle, Smooth, Cells, Cultured (PMID 31116951)
- PRKAA1 protein mutant form inhibits the reaction [Resveratrol results in increased positive regulation of protein serine/threonine kinase activity], in Myoblasts, Cardiac, Cell Line (PMID 18850225)
- Resveratrol results in decreased positive regulation of protein serine/threonine kinase activity, in Myocardium (PMID 26167810)
- Resveratrol results in increased positive regulation of protein serine/threonine kinase activity, in Myoblasts, Cardiac, Cell Line (PMID 18850225, 24535859)
- Resveratrol results in increased positive regulation of protein serine/threonine kinase activity, in Heart (PMID 24535859, 25394677)
- Resveratrol results in increased positive regulation of protein serine/threonine kinase activity, in Trigeminal Nucleus, Spinal (PMID 27093858)
- Resveratrol results in increased positive regulation of protein serine/threonine kinase activity, in Myocytes, Cardiac, Cells, Cultured (PMID 25394677)
- Resveratrol affects positive regulation of P-type sodium:potassium-exchanging transporter activity, in Myocytes, Cardiac, Cells, Cultured (PMID 23284668)
- Resveratrol inhibits the reaction [Ammonia results in decreased positive regulation of P-type sodium:potassium-exchanging transporter activity], in Astrocytes, Cell Line, Tumor (PMID 26318273)
- Resveratrol results in increased positive regulation of P-type sodium:potassium-exchanging transporter activity, in Astrocytes, Cell Line, Tumor (PMID 26318273)
- Resveratrol inhibits the reaction [AGT protein modified form results in increased positive regulation of reactive oxygen species biosynthetic process], in Muscle, Smooth, Vascular, Cells, Cultured (PMID 23554738)
- Resveratrol inhibits the reaction [Ammonia affects positive regulation of reactive oxygen species biosynthetic process], in Astrocytes, Cell Line (PMID 23284918)
- Resveratrol inhibits the reaction [Arsenic Trioxide results in increased positive regulation of reactive oxygen species biosynthetic process], in Heart Ventricles, Myocytes, Cardiac, Cells, Cultured (PMID 25144547)
- Resveratrol inhibits the reaction [Dietary Fats results in increased positive regulation of reactive oxygen species biosynthetic process], in Muscle, Skeletal, Mitochondria, Muscle (PMID 25686565)
- Resveratrol inhibits the reaction [Dietary Fats results in increased positive regulation of reactive oxygen species biosynthetic process], in Islets of Langerhans, Mitochondria (PMID 25228148)
- Resveratrol inhibits the reaction [Ethanol results in increased positive regulation of reactive oxygen species biosynthetic process], in Hepatocytes, Cells, Cultured (PMID 20705415)
- Resveratrol inhibits the reaction [Hydrogen Peroxide affects positive regulation of reactive oxygen species biosynthetic process], in Astrocytes, Cell Line (PMID 23691207)
- Resveratrol inhibits the reaction [Rotenone affects positive regulation of reactive oxygen species biosynthetic process], in Microglia, Cells, Cultured (PMID 23593274)
- Resveratrol results in decreased positive regulation of reactive oxygen species biosynthetic process, in Kidney, Mitochondria (PMID 25895148)
- Resveratrol results in decreased positive regulation of reactive oxygen species biosynthetic process, in Hepatocytes, Cells, Cultured (PMID 20705415)
- Resveratrol inhibits the reaction [Excitatory Amino Acid Agonists results in increased positive regulation of superoxide anion generation], in Astrocytes, Cell Line (PMID 24675465)
- Resveratrol affects positive regulation of superoxide dismutase activity, in Kidney (PMID 24145091)
- Resveratrol affects positive regulation of superoxide dismutase activity (PMID 24492640)
- Resveratrol affects positive regulation of superoxide dismutase activity, in Astrocytes, Cell Line (PMID 23691207)
- Resveratrol affects positive regulation of superoxide dismutase activity, in Myocytes, Cardiac, Cells, Cultured (PMID 23284668)
- Resveratrol affects positive regulation of superoxide dismutase activity, in Aorta, Thoracic, Myocytes, Smooth Muscle, Cells, Cultured (PMID 23428596)
- Resveratrol affects positive regulation of superoxide dismutase activity, in Plasma (PMID 22959054)
- Resveratrol inhibits the reaction [APP protein modified form results in decreased positive regulation of superoxide dismutase activity], in Hippocampus, Neurons, Cell Line (PMID 25654502)
- Resveratrol inhibits the reaction [Arsenic Trioxide results in decreased positive regulation of superoxide dismutase activity], in Heart Ventricles, Myocytes, Cardiac, Cells, Cultured (PMID 25144547)
- Resveratrol inhibits the reaction [[Blood Glucose deficiency co-treated with Oxygen deficiency] results in increased positive regulation of superoxide dismutase activity], in Ileum (PMID 29427784)
- Resveratrol inhibits the reaction [[Cholesterol co-treated with Ergosterol] results in decreased positive regulation of superoxide dismutase activity], in Serum (PMID 25833014)
- Resveratrol inhibits the reaction [Dietary Fats results in decreased positive regulation of superoxide dismutase activity], in Islets of Langerhans (PMID 25228148)
- Resveratrol inhibits the reaction [Dihydrotestosterone results in increased positive regulation of superoxide dismutase activity], in Ovary (PMID 25667201)
- Resveratrol inhibits the reaction [Fructose results in decreased positive regulation of superoxide dismutase activity], in Liver (PMID 22627169)
- Resveratrol inhibits the reaction [Streptozocin results in decreased positive regulation of superoxide dismutase activity], in Kidney (PMID 22733486)
- Resveratrol results in increased positive regulation of superoxide dismutase activity, in Heart (PMID 26878793)
- Resveratrol results in increased positive regulation of superoxide dismutase activity, in Intestines (PMID 25544172)
- Resveratrol results in increased positive regulation of superoxide dismutase activity, in Testis (PMID 26348076)
- Resveratrol inhibits the reaction [bisphenol A results in increased positive regulation of systemic arterial blood pressure], in Cardiovascular System (PMID 31489946)
- Resveratrol inhibits the reaction [Fluoxetine results in decreased positive regulation of testosterone secretion], in Serum (PMID 26348076)
